# The Vacuolar Iron Transporter (VIT) Family (TC 2.A.89)

Transporter Classification Database family. Class 2: Electrochemical Potential-driven Transporters; subclass 2.A: Porters (uniporters, symporters, antiporters). 26 transport systems.

2.A.89.1.1  The vacuolar Fe2+/Mn2+ uptake transporter, Ccc1YeastCcc1 of Saccharomyces cerevisiae (322 aas; P47818)
Substrates: iron(2+), manganese(2+)
Protein: CCC1 (P47818) - Protein CCC1 - Saccharomyces cerevisiae (strain ATCC 204508 / S288c) (Baker's yeast) - 5 TMS - Golgi apparatus membrane / Multi-pass membrane protein
PMIDs: 7941738, 9169871, 17322287, 8668190, 8866476, 10713071, 11390404, 11875433, 14562095, 14562106, 12872131, 15161905, 15652485, 16847258, 17603109, 17330950, 17563356, 18070921, 18407956
Pfam: PF01988

2.A.89.1.2  The vacuolar Fe2+ uptake transporter, VIT1 of 250 aas and 5 putative TMSs (Gollhofer et al. 2011). The crystal structure of the orthogous VIT1 from rose gum, Eucalyptus grandis, which probably functions as a H+-dependent antiporter for Fe2+ and other transition metal ions, has been solved. VIT1 adopts a novel protein fold forming a dimer of five membrane-spanning domains, with an ion-translocating pathway constituted by the conserved methionine and carboxylate residues at the dimer interface. The second transmembrane helix protrudes from the lipid membrane by about 40 Å, and connects to a three-helical bundle, triangular, cytoplasmic domain, which binds to the substrate metal ions in preparation for their transport (Kato et al. 2019).
Example: VIT1 of Arabidopsis thaliana (Q9ZUA5) [Plants]
Substrates: iron(2+)
Protein: VIT1 (Q9ZUA5) - Vacuolar iron transporter 1 - Arabidopsis thaliana (Mouse-ear cress) - 5 TMS - Golgi apparatus membrane / Multi-pass membrane protein
PMIDs: 10617197, 17082420
Pfam: PF01988

2.A.89.1.3  Uncharacterized protein of 242 aas and 5 TMSs
Example: Uncharacterized protein of Marivirga tractuosa [Bacteroidetes]
Protein: E4TL47 - Uncharacterized protein - Marivirga tractuosa (strain ATCC 23168 / DSM 4126 / NBRC 15989 / NCIMB 1408 / VKM B-1430 / H-43) (Microscilla tractuosa) - 5 TMS

2.A.89.1.4  Uncharacterized protein of 252 aas with 5 TMSs
Example: Uncharacterized protein of Parachlamydia acanthamoebae [Chlamidiae]
Protein: F8KX85 - Putative uncharacterized protein - Parachlamydia acanthamoebae (strain UV7) - 5 TMS

2.A.89.1.5  CCC1 (VIT) family protein of 248 aas and probably 5 TMSs in a 2 + 3 TMS arrangement.
Example: VIT family protein of Chlamydia trachomatis [Chlamydia]
Substrates: iron(2+)
Protein: CT_728 (O84733) - Putative uncharacterized protein - Chlamydia trachomatis (strain D/UW-3/Cx) - 3 TMS

2.A.89.1.6  Uncharacterized protein of 173 aas and 5 TMSs.
Example: UP of Candidatus Sungbacteria bacterium
Protein: OHA14002.1 - hypothetical protein A3G49_06065 - Candidatus Sungbacteria bacterium RIFCSPLOWO2_12_FULL_41_11 - 5 TMS

2.A.89.1.7  VIT family protein of 192 aas and 5 TMSs in a 2 + 3 TMS arrangement
Example: VIT protein of Methanobacterium sp.
Protein: OPY19905.1 - VIT family protein - Methanobacterium sp. PtaU1.Bin097 - 5 TMS

2.A.89.1.8  Uncharacterized protein of 183 aas and 5 TMSs in a 2 + 3 TMS arrangement.
Example: UP of Sulfolobus sp. A20
Protein: WP_069282109.1 - hypothetical protein - Sulfolobus sp. A20 - 5 TMS

2.A.89.1.9  Uncharacterized protein of 194 aas and 5 TMSs.
Example: UP of Nitrosococcus halophilus [Proteobacteria]
Protein: D5BZQ5 - Uncharacterized protein - Nitrosococcus halophilus (strain Nc4) - 5 TMS

2.A.89.1.10  VIT family protein, partial, of 214 aas and 5 TMSs
Example: VIT family protein of Lokiarchaeum sp. GC14_75 (marine sediment metagenome)
Protein: KKK43167 - KKK43167.1 VIT family protein, partial - Lokiarchaeum sp. GC14_75 - 5 TMS

2.A.89.1.11  Uncharacterized VIT family protein of 222 aas and 5 TMSs in a 2 + 3 TMS arrangement.
Example: UP of Candidatus Thorarchaeota archaeon AB_25 (marine sediment metagenome)
Protein: OLS31039 - OLS31039.1 hypothetical protein ThorAB25_05560 - Candidatus Thorarchaeota archaeon AB_25 - 5 TMS

2.A.89.1.12  Uncharacterized protein of 203 aas and 5 TMSs in a 2 + 3 TMS arrangement.
Example: UP of Candidatus Odinarchaeota archaeon LCB_4 (hot springs metagenome)
Protein: OLS18256 - OLS18256.1 hypothetical protein OdinLCB4_14950 - Candidatus Odinarchaeota archaeon LCB_4 - 5 TMS

2.A.89.1.13  Vacuolar ferrous iron transporter, VIT, of 273 aas and 5 TMSs in a 2 + 3 TMS arrangement. A new model for parasite iron homeostasis, in which PfE140 is involved in iron uptake across the plasma membrane, PfMRS3 ensures non-redundant Fe2+ supply to the mitochondrion as the main site of iron utilization, PfVIT transports excess iron into cytoplasmic vesicles, and PfZIPCO exports Fe2+ from these organelles in case of iron scarcity (Wunderlich et al. 2024). Only VIT was available in NCBI at the time this discussion was enterred into TCDB. PfNRAMP/PfDMT1 and PfCRT have previously reported to efflux Fe2+ from the digestive vacuole (Wunderlich et al. 2024).
Example: Iron transporter, VIT, of Plasmodium falciparum
Substrates: iron(2+)
Protein: VIT (Q8I5I0) - Vacuolar iron transporter - Plasmodium falciparum (isolate 3D7) - 5 TMS - Membrane / Multi-pass membrane protein

2.A.89.2.1  Proteobacteria
Example: VIT family member of Rhizobium leguminosarum
Substrates: electron
Protein: Q1MMP9 - Member of rubrerythrin family of electron transporters - Rhizobium leguminosarum bv. viciae (strain 3841) - 5 TMS

2.A.89.2.2  Membrane-bound ferritin-like ferrous iron (Fe2+) exporter, MbfA, of the erythrin-vacuolar iron transport-1 (Er-VIT1) family of 327 aas. The protein has an N-terminal ferritin domain and a C-terminal VIT domain of 5 established TMSs (Bhubhanil et al. 2014).
Example: MbfA of Agrobacterium tumefaciens [Proteobacteria]
Substrates: iron(2+)
Protein: M8ABW0 - Uncharacterized protein - Agrobacterium tumefaciens str. Cherry 2E-2-2 - 5 TMS

2.A.89.2.3  VIT family member of 2690 aas and 5 TMSs.
Example: VIT of Bartonella clarridgeiae [Proteobacteria]
Substrates: iron(2+)
Protein: E6YJ42 - Putative membrane protein - Bartonella clarridgeiae (strain CIP 104772 / 73) - 5 TMS

2.A.89.3.1  The bacterial VIT family homologue
Example: VIT homologue of Burkholderia phytofirmans (376 aas; B2TCH9) [Bacteria]
Substrates: iron(2+)
Protein: B2TCH9 - Putative uncharacterized protein - Burkholderia phytofirmans (strain DSM 17436 / PsJN) - 5 TMS - Golgi apparatus membrane / Multi-pass membrane protein
Pfam: PF01988

2.A.89.3.2  VIT family member, Spr0814 (Becker et al., 2009).
Example: Spr0814, VIT family member of Streptococcus pneumoniae (E1H0W3) [Bacteria]
Substrates: iron(2+)
Protein: E1H0W3 - Uncharacterized membrane protein - Streptococcus pneumoniae BS455 - 5 TMS
Pfam: PF01988

2.A.89.3.3  Vacuolar Nodulin-like1 (At1g21140) Iron regulated (Gollhofer et al., 2011).
Example: VIT homolog1 of Arabidopsis thaliana (Q9LPU9) [Plants]
Substrates: iron(2+)
Protein: VTL1 (Q9LPU9) - Vacuolar iron transporter homolog 1 - Arabidopsis thaliana (Mouse-ear cress) - 5 TMS - Vacuole membrane / Multi-pass membrane protein
PMIDs: 11130712, 14593172, 17028341, 21411332
Pfam: PF01988

2.A.89.3.4  Nodulin-like2 (At1g76800) Iron regulated (Gollhofer et al., 2011).
Example: VIT homolog2 of Arabidopsis thaliana (Q9SR03) [Plants]
Substrates: iron(2+)
Protein: VTL2 (Q9SRD3) - Vacuolar iron transporter homolog 2 - Arabidopsis thaliana (Mouse-ear cress) - 5 TMS - Vacuole membrane / Multi-pass membrane protein

2.A.89.3.5  Nodulin-like2.1 (At3g25190) Iron regulated; involved in Fe homeostasis (Gollhofer et al., 2011).
Example: VIT homolog2.1 of Arabidopsis thaliana (Q9LSF6) [Plants]
Substrates: iron(2+)
Protein: VTL5 (Q9LSF6) - Vacuolar iron transporter homolog 2.1 - Arabidopsis thaliana (Mouse-ear cress) - 5 TMS - Vacuole membrane / Multi-pass membrane protein
PMIDs: 10819329, 14593172, 17028341, 21411332
Pfam: PF01988

2.A.89.3.6  Nodulin-like3 (At3g43630) Not iron regulated; involved in Fe homeostasis (Gollhofer et al., 2011).
Example: VIT3 of Arabidopsis thaliana (Q9M2C3) [Plants]
Substrates: iron(2+)
Protein: At3g43630 (Q9M2C3) - Vacuolar iron transporter homolog 3 - Arabidopsis thaliana (Mouse-ear cress) - 5 TMS - Vacuole membrane / Multi-pass membrane protein
PMIDs: 11130713, 21411332
Pfam: PF01988

2.A.89.3.7  Nodulin-like4 (At3g43660) Not iron regulated (Gollhofer et al., 2011).
Example: VIT4 of Arabidopsis thaliana (Q9M2C0) [Plants]
Protein: At3g43660 (Q9M2C0) - Vacuolar iron transporter homolog 4 - Arabidopsis thaliana (Mouse-ear cress) - 5 TMS - Vacuole membrane / Multi-pass membrane protein
PMIDs: 11130713, 14593172
Pfam: PF01988

2.A.89.3.8  Fe2+/Mn2+ transporter Pcl1 (Pombe ccc1-like protein 1)
Example: Pcl1 of Schizosaccharomyces pombe [Yeast]
Substrates: iron(2+), manganese(2+)
Protein: pcl1 (Q9P6J2) - Fe(2+)/Mn(2+) transporter pcl1 - Schizosaccharomyces pombe (strain 972 / ATCC 24843) (Fission yeast) - 5 TMS - Endoplasmic reticulum
PMIDs: 11859360, 16963626, 16823372, 18257517
Pfam: PF01988

2.A.89.3.9  VIT family protein of 413 aas with an N-terminal rubrerythrin-like (ferritin-like) domain and a C-terminal DUF125 (5 TMS) domain.
Example: VIT family protein of Methylacidiphilum infernorum (Methylokorus infernorum) [Verucomicrobia]
Substrates: iron(2+)
Protein: B3E0V5 - Ferritin-like domain fused to DUF125 family domain - Methylacidiphilum infernorum (isolate V4) - 5 TMS

2.A.89.3.10  The archaeal VIT family homologueArchaeaVIT homologue of Pyrococcus abyssi (364 aas; CAB50539)
Substrates: iron(2+)
Protein: Q9UY73 - VIT aka PYRAB16350 - Pyrococcus abyssi - 5 TMS - Golgi apparatus membrane / Multi-pass membrane protein
PMIDs: 12622808
Pfam: PF01988, PF02915